PRKAB1 (protein kinase, AMP-activated, beta 1 non-catalytic subunit)
Signalling relations curated in SPIKE. Organism: Homo sapiens.

Member of: AMPK (complex)
Upstream: TP53 activates (+) PRKAB1 by transcription regulation. Automated transfer [Riley 2008, PMID 18431400]
Interacts with: PDIA6 (Y2H) [PMID 17145710, 17353931]; ZMYND10 (IP) [PMID 17353931]; HNRNPUL1 (Y2H) [PMID 17145710, 17353931]; CSDE1 (Y2H) [PMID 17145710, 17353931]; PSMD14 (Y2H) [PMID 17145710, 17353931]; HADHA (Y2H) [PMID 17145710]; PRKAA1 (Y2H) [PMID 17145710, 18480843]; EWSR1 (Y2H) [PMID 17145710, 17353931]; NPEPPS (Y2H) [PMID 17145710]; VMA21 (IP) [PMID 17353931]; OTUB1 (IP) [PMID 17353931]; ERH (Y2H) [PMID 17145710]; PSAT1 (IP) [PMID 17353931]; GRWD1 (Y2H) [PMID 17145710]; PAFAH1B2 (Y2H) [PMID 17145710]; NUDT5 (Y2H) [PMID 17145710, 17353931]; INTS6 (IP) [PMID 17353931]; CBR1 (Y2H) [PMID 17145710, 17353931]; COPB2 (Y2H) [PMID 17145710]; ITGA9 (IP) [PMID 17353931]; CDC37 (Y2H) [PMID 17145710]; F10 (IP) [PMID 16169070]; CLTC (Y2H) [PMID 17145710, 17353931]; MSN (Y2H) [PMID 17145710]; EIF3E (Y2H) [PMID 17145710]
Interacts with: GRPEL1 (Y2H) [PMID 17145710, 17353931]; ETFA (Y2H) [PMID 17145710]; UBE2L3 (Y2H) [PMID 17145710, 17353931]; UBE2D3 (Y2H) [PMID 17145710, 17353931]; DDX20 (Y2H) [PMID 17145710, 17353931]; PFN2 (Y2H) [PMID 17145710]; COTL1 (Y2H) [PMID 17145710, 17353931]; PDXK (Y2H) [PMID 17145710, 17353931]; HPRT1 (Y2H) [PMID 17145710, 17353931]; ABCF1 (Y2H) [PMID 17145710, 17353931]; MTPN (Y2H) [PMID 17145710]; USP5 (Y2H) [PMID 17145710, 17353931]; PHGDH (IP) [PMID 17353931]; HADH (IP) [PMID 17353931]; CYB5R3 (Y2H) [PMID 17145710]; RAB7A (Y2H) [PMID 17145710]; ADGRG6 (IP) [PMID 17353931]; PFKP (Y2H) [PMID 17145710, 17353931]; CNIH4 (Y2H) [PMID 17145710, 17353931]; RUVBL2 (Y2H) [PMID 17145710, 17353931]; PARP1 (Y2H) [PMID 17145710, 17353931]; QPCTL (Y2H) [PMID 17145710]; CACYBP (Y2H) [PMID 17145710, 17353931]; PIN1 (Y2H) [PMID 17145710]; GDI2 (Y2H) [PMID 17145710, 17353931]
Interacts with: MRM3 (Y2H) [PMID 17145710, 17353931]; CCDC88A (Y2H) [PMID 17145710, 17353931]; CISD1 (Y2H) [PMID 17145710, 17353931]; TRMT112 (IP) [PMID 17353931]; NUP93 (Y2H) [PMID 17145710, 17353931]; SLC25A10 (Y2H) [PMID 17145710, 17353931]; PFDN2 (Y2H) [PMID 17145710, 17353931]; EIF6 (Y2H) [PMID 17145710, 17353931]; MAT2A (Y2H) [PMID 17145710, 17353931]; API5 (Y2H) [PMID 17145710]; MYH10 (Y2H) [PMID 17145710, 17353931]; EFTUD2 (Y2H) [PMID 17145710, 17353931]; SEC61A1 (Y2H) [PMID 17145710, 17353931]; RCC1 (Y2H) [PMID 17145710, 17353931]; MIF (Y2H) [PMID 17145710, 17353931]; PA2G4 (Y2H) [PMID 17145710, 17353931]; EIF3K (Y2H) [PMID 17145710, 17353931]; PSMC3 (Y2H) [PMID 17145710]; PSMC4 (Y2H) [PMID 17145710, 17353931]; PSMD1 (Y2H) [PMID 17145710]; PSMA7 (Y2H) [PMID 17145710, 17353931]; PSMA6 (Y2H) [PMID 17145710, 17353931]; PSMB3 (Y2H) [PMID 17145710]; DDB1 (Y2H) [PMID 17145710, 17353931]; PRKAB2 (Y2H) [PMID 17145710, 17353931]
Interacts with: PRKAG1 (IP) [PMID 18480843]; FHL1 (Y2H) [PMID 17145710, 17353931]; SF3B6 (Y2H) [PMID 17145710, 17353931]; MRPS16 (Y2H) [PMID 17145710, 17353931]; SSB (Y2H) [PMID 17145710]; SSR4 (Y2H) [PMID 17145710, 17353931]; SRP14 (Y2H) [PMID 17145710]; ST13 (Y2H) [PMID 17145710]; HSPA4L (Y2H) [PMID 17145710]; ACAT2 (Y2H) [PMID 17145710]; TARS1 (Y2H) [PMID 17145710]; KIF5B (Y2H) [PMID 17145710, 17353931]; DNM2 (Y2H) [PMID 17145710, 17353931]; RPL35A (Y2H) [PMID 17145710]; PGD (Y2H) [PMID 17145710]; FSCN1 (Y2H) [PMID 17145710, 17353931]; RTN4 (Y2H) [PMID 17145710, 17353931]; DDX21 (Y2H) [PMID 17145710]; PABPC1 (Y2H) [PMID 17145710, 17353931]; MCM7 (Y2H) [PMID 17145710, 17353931]; UFM1 (Y2H) [PMID 17145710, 17353931]; TNFRSF1A (IP) [PMID 17353931]; RANGAP1 (Y2H) [PMID 17145710, 17353931]; PDHA1 (Y2H) [PMID 17145710, 17353931]; HHIP (IP) [PMID 17353931]
Interacts with: TSN (Y2H) [PMID 17145710]; RCC2 (Y2H) [PMID 17145710, 17353931]; VPS35 (Y2H) [PMID 17145710, 17353931]; TRIM28 (Y2H) [PMID 17145710, 17353931]; TSR1 (Y2H) [PMID 17145710, 17353931]; RANBP9 (IP) [PMID 17353931]; GMPS (Y2H) [PMID 17145710]; SF3A1 (Y2H) [PMID 17145710, 17353931]; PCGF6 (Y2H) [PMID 17145710, 17353931]; IPO9 (Y2H) [PMID 17145710]; NDUFA7 (IP) [PMID 16169070]; BUD23 (Y2H) [PMID 17145710, 17353931]; NXT1 (Y2H) [PMID 17145710]; ECHS1 (Y2H) [PMID 17145710]; MCM5 (Y2H) [PMID 17145710, 17353931]; TSLIG3B (Y2H) [PMID 17145710]; SHMT2 (Y2H) [PMID 17145710]; ATP5MF (Y2H) [PMID 17145710, 17353931]; GSPT1 (Y2H) [PMID 17145710]; VAMP3 (Y2H) [PMID 17145710]; EIF2S3 (Y2H) [PMID 17145710, 17353931]; DHX36 (Y2H) [PMID 17145710, 17353931]; ATP6V0A4 (IP) [PMID 17353931]; MARS1 (Y2H) [PMID 17145710, 17353931]; SET (IP) [PMID 17353931]
Interacts with: EIF3M (Y2H) [PMID 17145710, 17353931]; TARS3 (Y2H) [PMID 17145710]; GYS1 (Y2H) [PMID 17145710, 17353931]; NUDC (Y2H) [PMID 17145710]; EEF1D (Y2H) [PMID 17145710, 17353931]; EPB41L5 (Y2H) [PMID 17145710, 17353931]; CAPZA1 (Y2H) [PMID 17145710]; DIPK2A (IP) [PMID 17353931]; CYCS (IP) [PMID 17353931]; CTPS1 (Y2H) [PMID 17145710]; RAB7B (IP) [PMID 17353931]; PDIA4 (Y2H) [PMID 17145710, 17353931]; ATP5PO (Y2H) [PMID 17145710, 17353931]; OAT (Y2H) [PMID 17145710]; EIF4G1 (Y2H) [PMID 17145710, 17353931]; CDK5RAP3 (Y2H) [PMID 17145710, 17353931]; PLP2 (Y2H) [PMID 17145710]; BCCIP (Y2H) [PMID 17145710, 17353931]; FABP5 (Y2H) [PMID 17145710]; FH (Y2H) [PMID 17145710]; GRB2 (Y2H) [PMID 18624398]; SNRNP200 (Y2H) [PMID 17145710, 17353931]; STRAP (Y2H) [PMID 17145710, 17353931]; EZR (Y2H) [PMID 17145710, 17353931]; RRM1 (Y2H) [PMID 17145710, 17353931]
Interacts with: RPS9 (Y2H) [PMID 17145710]; PREP (Y2H) [PMID 17145710]; PSMD6 (Y2H) [PMID 17145710, 17353931]; EIF3H (Y2H) [PMID 17145710, 17353931]; PTPN22 (IP) [PMID 17353931]; SYNCRIP (Y2H) [PMID 17145710, 17353931]; CMPK1 (Y2H) [PMID 17145710, 17353931]; ACLY (Y2H) [PMID 17145710, 17353931]; LRRC59 (Y2H) [PMID 17145710, 17353931]